Organism: Homo sapiens
Source: PhosphoSitePlus regulatory sites

Modified sites with a known effect (5):
- S138 phosphorylation: PPAPGNAsESEEDRS | process: apoptosis, induced | PMID 12210764
- S140 phosphorylation: APGNASEsEEDRSAG | process: apoptosis, induced | PMID 12210764
- S156 phosphorylation: VESPSVSsTHRVSDP | process: apoptosis, inhibited | note: involved in pioglitazone-induced regulation of IGFBP-3 | PMID 25525174
- S183 phosphorylation: KKGHAKDsQRYKVDY | function: intracellular localization | process: apoptosis, altered; cell growth, induced; apoptosis, inhibited | PMID 17108124; 23557743
- S194 phosphorylation: KVDYESQsTDTQNFS | function: phosphorylation | process: apoptosis, altered | note: inhibits JNK phosphorylation and apoptosis | PMID 19556345

Protein: IGFBP3 (insulin like growth factor binding protein 3)
Protein type: Cell development/differentiation; Secreted; Secreted, signal peptide
UniProt: P17936
